Malonyl-CoA biosynthesis in Aeromonas salmonicida (strain A449)

Class: Lipid metabolism

Sub-pathway: malonyl-CoA from acetyl-CoA
Step 1 of 1: Acetyl-coenzyme A carboxylase carboxyl transferase subunit beta, gene accD (ASA_2530), UniProt A4SNT7, EC 2.1.3.15
  N(6)-carboxybiotinyl-L-lysyl-[protein] + acetyl-CoA = N(6)-biotinyl-L-lysyl-[protein] + malonyl-CoA [RHEA:54728]
  Cofactors: Zn(2+)
  Location: Cytoplasm
  Evidence for the pathway: by sequence model
